Drug: Androstenediol (JAN)
KEGG drug D00179
Also called: Tetrabol (TN)

## Properties
  Formula: C19H30O2
  Exact mass: 290.2246
  Mol weight: 290.44

## Efficacy
  Prohormone

## Comment
  Same as: C04295

## Cross-references
  CAS: 521-17-5
  PubChem: 7847247
  PDB-CCD: B81[PDBj]
  LigandBox: D00179
  NIKKAJI: J6.611G
